Regulator: JWOGUUIOCYMBPV-GMFLJSBRSA-N
Type: chemical
Organism: Homo sapiens
Identifier: CID:6918328

Targets:
1. JWOGUUIOCYMBPV-GMFLJSBRSA-N (chemical) down-regulates the activity of HDAC1 by chemical inhibition. PMID 20139990
2. JWOGUUIOCYMBPV-GMFLJSBRSA-N (chemical) down-regulates the activity of HDAC2 by chemical inhibition. PMID 17868033, PMID 20139990
3. JWOGUUIOCYMBPV-GMFLJSBRSA-N (chemical) down-regulates the activity of HDAC3 by chemical inhibition. PMID 20139990, PMID 17868033
4. JWOGUUIOCYMBPV-GMFLJSBRSA-N (chemical) down-regulates the activity of HDAC8 by chemical inhibition. PMID 20139990, PMID 17868033